A comparison of the GA signaling pathway in angiosperms and the sex-determining (SD) pathway in C
Reproduction and the pheromonal regulation of sex type in fern gametophytes. Nadia M. Atallah, et al. Front Plant Sci. 2015;6:100. PMC4351586, F3

A comparison of the GA signaling pathway in angiosperms and the sex-determining (SD) pathway in C. richardii. The SD pathway in C. richardii is based solely on the epistatic interactions among sex-determining mutants but it is consistent with recent molecular and biochemical studies in the fern L. japonicum. T bars represent repressive events whereas arrows indicate activating events.
